Type: peptide

Targets:
1. B2 receptor [BDKRB2] (agonist, full agonist; pKi 9.1-9.2; human; PMID 10514288)
2. B2 receptor [Bdkrb2] (agonist, full agonist; pKi 10.0-10.2; rat; PMID 10514288)

Ligand: JMV1116